ATR
Organism: Homo sapiens
Identifier: Q13535
Protein name: Serine/threonine-protein kinase ATR

Regulation collected from pathway and interaction resources:
- BLM (RecQ-like DNA helicase BLM) activates ATR [ACSN; PMID 12535671, 12972610, 14988723, 15136767, 16697054, 18550849, 18931676, 19282663, 19622404, 19686080, 19772495, 19847258, 20832754, 21948210, 22266823, 22615860, 22657828, 23253856, 23444773, 24089143, 24095737, 8020957]
- FAAP100 (Fanconi anemia core complex-associated protein 100) activates ATR [ACSN; PMID 12535671, 12972610, 14988723, 15136767, 16697054, 18550849, 18931676, 19282663, 19622404, 19686080, 19772495, 19847258, 20832754, 21948210, 22266823, 22615860, 22657828, 23253856, 23444773, 24089143, 24095737, 8020957]
- FANCB (Fanconi anemia group B protein) activates ATR [ACSN; PMID 12535671, 12972610, 14988723, 15136767, 16697054, 18550849, 18931676, 19282663, 19622404, 19686080, 19772495, 19847258, 20832754, 21948210, 22266823, 22615860, 22657828, 23253856, 23444773, 24089143, 24095737, 8020957]
- FANCC (Fanconi anemia group C protein) activates ATR [ACSN; PMID 12535671, 12972610, 14988723, 15136767, 16697054, 18550849, 18931676, 19282663, 19622404, 19686080, 19772495, 19847258, 20832754, 21948210, 22266823, 22615860, 22657828, 23253856, 23444773, 24089143, 24095737, 8020957]
- FANCE (Fanconi anemia group E protein) activates ATR [ACSN; PMID 12535671, 12972610, 14988723, 15136767, 16697054, 18550849, 18931676, 19282663, 19622404, 19686080, 19772495, 19847258, 20832754, 21948210, 22266823, 22615860, 22657828, 23253856, 23444773, 24089143, 24095737, 8020957]
- FANCF (Fanconi anemia group F protein) activates ATR [ACSN; PMID 12535671, 12972610, 14988723, 15136767, 16697054, 18550849, 18931676, 19282663, 19622404, 19686080, 19772495, 19847258, 20832754, 21948210, 22266823, 22615860, 22657828, 23253856, 23444773, 24089143, 24095737, 8020957]
- FANCL (E3 ubiquitin-protein ligase FANCL) activates ATR [ACSN; PMID 12535671, 12972610, 14988723, 15136767, 16697054, 18550849, 18931676, 19282663, 19622404, 19686080, 19772495, 19847258, 20832754, 21948210, 22266823, 22615860, 22657828, 23253856, 23444773, 24089143, 24095737, 8020957]
- HES1 (Transcription factor HES-1) activates ATR [ACSN; PMID 12535671, 12972610, 14988723, 15136767, 16697054, 18550849, 18931676, 19282663, 19622404, 19686080, 19772495, 19847258, 20832754, 21948210, 22266823, 22615860, 22657828, 23253856, 23444773, 24089143, 24095737, 8020957]
- MSH2 (DNA mismatch repair protein Msh2) activates ATR [ACSN, HPRD, SPIKE; PMID 12947387, 15703371, 16612326, 16697054, 16713580, 18157157, 18406444, 18543256, 19473888, 19595721, 19596235, 19596236, 19847258, 20478261, 14657349, 21285353]
- MSH6 (DNA mismatch repair protein Msh6) acts on ATR [ACSN; PMID 12947387, 15703371, 16612326, 16697054, 16713580, 18157157, 18406444, 18543256, 19473888, 19595721, 19596235, 19596236, 19847258, 20478261]
- ATRIP (ATR-interacting protein) activates ATR [BioGRID, DIP, HINT, IntAct, LMPID, Wang; PMID 18344416, 20861269, 17686975, 19889979, 20616048, 11721054, 14724280, 15451423, 15758953, 23144622, 29271416, 33961781]
- ATR (Serine/threonine-protein kinase ATR) acts on ATR [BioGRID, HINT, PhosphoSite, iPTMnet; PMID 33269665, 22258451, 28191891, 29271416, 21705319, 21777809, 25965828, 28592488, 33848395]
- MLH1 (DNA mismatch repair protein Mlh1) acts on ATR [ACSN; PMID 15703371, 16612326, 16697054, 16713580, 18157157, 18406444, 18543256, 19847258, 20478261]
- CHEK1 (Serine/threonine-protein kinase Chk1) acts on ATR [BioGRID, DIP, HINT, HPRD, REACH; PMID 19828454, 21502314, 17686975, 11390642, 19330022, 23696651, 11252893, 29963241]
- CHEK2 (Serine/threonine-protein kinase Chk2) acts on ATR [HINT, HPRD, REACH; PMID 10973490, 17035231, 11715017, 12024051, 12493754, 9857181, 29963241]
- RAD17 (Cell cycle checkpoint protein RAD17) activates ATR [BioGRID, HINT, HPRD, HPRD-phos, PhosphoSite, Wang, iPTMnet; PMID 31266951, 11418864, 14724280, 23345434, 10608806]
- TOPBP1 (DNA topoisomerase 2-binding protein 1) activates ATR [SIGNOR, SPIKE, Wang; PMID 16530042, 16285702, 18066086, 18769153]
- ATM (Serine-protein kinase ATM) acts on ATR [BioGRID, Cui2007, REACH, Wang; PMID 17124492, 29963241]
- EEF1E1 (Eukaryotic translation elongation factor 1 epsilon-1) activates ATR [HPRD, SPIKE; PMID 15680327, 18066086]
- ABL1 (Tyrosine-protein kinase ABL1) activates ATR [PhosphoSite, RLIMS-P, SIGNOR, Sparser, iPTMnet; PMID 20798688]
- BARD1+BRCA1+BRIP1+CHEBI:49883+TOPBP1 complex activates ATR [SIGNOR; PMID 16530042]
- BCL6 (B-cell lymphoma 6 protein) inhibits ATR [SPIKE; PMID 17558410]
- CDK1 (Cyclin-dependent kinase 1) acts on ATR [PhosphoSite, REACH, Sparser, iPTMnet; PMID 26387736]
- CDKN2A (Tumor suppressor ARF) activates ATR [SIGNOR, Wang; PMID 15775976]
- CDKN2A (Cyclin-dependent kinase inhibitor 2A) activates ATR [SIGNOR, Wang; PMID 15775976]
- CLK2 (Dual specificity protein kinase CLK2) activates ATR [SPIKE; PMID 19097996]
- DCLRE1B (5' exonuclease Apollo) activates ATR [SPIKE; PMID 19411856]
- MUTYH (Adenine DNA glycosylase) activates ATR [SIGNOR; PMID 21615992]
- NEK1 (Serine/threonine-protein kinase Nek1) activates ATR [SIGNOR; PMID 28426283]
- PPM1D (Protein phosphatase 1D) inhibits ATR [SPIKE; PMID 17939684]
- PRKACA (cAMP-dependent protein kinase catalytic subunit alpha) acts on ATR [PhosphoSite, iPTMnet; PMID 24950377]
- RBBP8 (DNA endonuclease RBBP8) activates ATR [SPIKE; PMID 17965729]
- TIMELESS (Protein timeless homolog) activates ATR [SPIKE, Wang; PMID 17644383]
- Signalling regulators without a cited paper, each activates ATR: CCNA2, CDK2, H2AX, POLH, RAD1, RAD9A [Wang]; CENPS+CENPX+FAAP24+FANCM+TOPBP1, CUL4A+DCAF1+DDB1, CUL4B+DCAF1+DDB1 [KEGG-MEDICUS]; HUS1, RPS6KA2 [Cui2007, Wang]
- Signalling regulators without a cited paper, each inhibits ATR: YWHAZ [Wang]
- AR (Androgen receptor) regulates transcription of ATR [HTRIdb; PMID 20610535]
- hsa-miR-185 targets the mRNA of ATR [miRTarBase, ncRDeathDB; PMID 23807228]
- hsa-miR-185-3p targets the mRNA of ATR [ncRDeathDB; PMID 23807228]
- Small molecules without a cited paper, each acts on ATR: 135565082, 15951529, 23725625, 24958200, 5394, 9931954 [CancerDrugsDB]
- Phosphorylation at Tyr291 by ABL1 [PhosphoSite, RLIMS-P, SIGNOR, Sparser; PMID 20798688]
- Phosphorylation at Tyr310 by ABL1 [PhosphoSite, RLIMS-P, SIGNOR, Sparser; PMID 20798688]
- Phosphorylation at Ser428 by CDK1 [PhosphoSite, REACH, Sparser; PMID 26387736]
- Phosphorylation at Ser435 by PRKACA [PhosphoSite]
- Phosphorylation at Ser480 by RAD17 [HPRD, KEA; PMID 10608806, 11418864]
- Phosphorylation at Ser549 by RAD17 [HPRD, KEA; PMID 10608806, 11418864]
- Phosphorylation at Thr1989 by ATR [HPRD, PhosphoSite, RLIMS-P, phosphoELM; PMID 21777809, 23723247, 23950734, 24901225, 25249630, 27283761]
- Binding partners, no direction known: AATF [HPRD, SPIKE; PMID 17157788, 17145710]; ATMIN [SPIKE; PMID 18728389]; TELO2 [InnateDB, SPIKE; PMID 18160036]; TTI1 [SPIKE; PMID 20427287, 20810650]

Intercellular roles and location: intracellular, receptor, transmembrane, transmembrane predicted
SIGNOR pathways: Cell cycle: G1/S phase transition; Cell cycle: G2/M phase transition